# 5-hydroxytryptamine receptor 2C

Organism: Homo sapiens
Source: CORUM
Cell line: HEK293 cells
Purification: bioluminescence resonance energy transfer; coimmunoprecipitation; fluorescent resonance energy transfer
Reference: PMID 15518545

An inactive 5-hydroxytryptamine receptor 2C (5-HT2C) was created and coexpressed with wild-type 5-HT2C receptors to determine whether dimerization regulates receptor function and to determine the ligand/dimer/G-protein stoichiometry in living cells. Mutagenesis of Ser138 to Arg (S138R) produced a 5-HT2C receptor incapable of binding ligand or stimulating inositol phosphate (IP) signaling. Heterodimerization of S138R with wild-type 5-HT2C receptors was visualized in living cells using confocal fluorescence resonance energy transfer (FRET). Inactive 5-HT2C receptors inhibit wild-type 5-HT2C receptor function by forming nonfunctional heterodimers expressed on the plasma membrane. These results are consistent with a model in which one GPCR dimer binds two molecules of ligand and one G-protein and indicate that dimerization is essential for 5-HT receptor function (PMID: 16195233).

Subunits (1):
- HTR2C (5-hydroxytryptamine receptor 2C): 5-hydroxytryptamine receptor 2C; 2 copies

Synonyms: HTR2C homodimer
Functions: G protein-coupled receptor signaling pathway; serotonin receptor signaling pathway
Drugs: Antipsychotic-induced akathisia can be difficult to manage and may respond to mirtazapine based on its antagonist activity at the serotonin 5-HT(2A)/5-HT(2C) receptors (PMID: 18460588). Sertindole is an antipsychotic drug with high affinity for dopamine D2, alpha-1-adrenoceptors and serotonin 5-HT2A and 5-HT2c receptors. The 5-HT2c receptor component of sertindole may be clinically relevant as this receptor subtype is implicated in regulation of anxiety, cognition/memory and brain plasticity (PMID: 11594443). The antidepressant trazodone is a 5-HT 2A/2C receptor antagonist (PMID: 15614572). Agomelatine, an antidepressant, is a melatonin MT receptor agonist and serotonin 5HT2C receptor antagonist (PMID: 34673010). Although methysergide is non-selective, it has been reported to be a potent antagonist at the 5-HT2A/2C receptor subtypes (PMID: 10568417). 5-Hydroxytryptamine (5-HT)(2C) receptor agonists hold promise for the treatment of obesity. Lorcaserin [(1R)-8-chloro-2,3,4,5-tetrahydro-1-methyl-1H-3 benzazepine] is a selective, high affinity 5-HT(2C) full agonist (PMID: 18252809).
